Methionine Metabolism in Escherichia coli str. K-12 substr. MG1655
Subsystem of Ecoli-GEM, a genome-scale metabolic model of Escherichia coli str. K-12 substr. MG1655. It holds 19 reactions and 20 genes.

- L-Homoserine + Succinyl-CoA → CoA + O-Succinyl-L-homoserine in the cytosol. Homoserine O-succinyltransferase (EC 2.3.1.46), encoded by metA. Rhea 22010, 22011; KEGG R01777; MetaNetX MNXR100741.
- L-Cysteine + O-Succinyl-L-homoserine → L-Cystathionine + H+ + Succinate in the cytosol. O-succinylhomoserine lyase (L-cysteine) (EC 2.5.1.48), encoded by metB. Rhea 20398, 20399; KEGG R03260; MetaNetX MNXR104380.
- L-Cystathionine + H2O → L-Homocysteine + Ammonium + Pyruvate in the cytosol. Cystathionine b-lyase (EC 4.4.1.8), encoded by metC or malY. Rhea 13967, 13965; KEGG R01286; MetaNetX MNXR96469.
- S-Adenosyl-L-methionine + L-Homocysteine → S-Adenosyl-L-homocysteine + H+ + L-Methionine in the cytosol. Homocysteine S-methyltransferase (EC 2.1.1.10), encoded by mmuM. Rhea 21820, 21823; KEGG R00650; MetaNetX MNXR100577.
- S-Adenosyl-L-homocysteine + H2O → Adenine + S-Ribosyl-L-homocysteine in the cytosol. S-adenosylhomocysteine nucleosidase (EC 3.2.2.9), encoded by mtn. Rhea 17806, 17808; KEGG R00194; MetaNetX MNXR95625.
- S-Ribosyl-L-homocysteine → 4,5-dihydroxy-2,3-pentanedione + L-Homocysteine in the cytosol. S-ribosylhomocysteine cleavage enzyme (EC 4.4.1.21), encoded by luxS. Rhea 17754, 17753; KEGG R01291; MetaNetX MNXR104026.
- ATP + 4,5-dihydroxy-2,3-pentanedione → ADP + (4S)-4-hydroxy-5-phosphonooxypentane-2,3-dione + H+ in the cytosol. Autoinducer-2 kinase, encoded by lsrK.
- (4S)-4-hydroxy-5-phosphonooxypentane-2,3-dione → 3-hydroxy-5-phosphonooxypentane-2,4-dione in the cytosol. Phospho-AI-2 isomerase, encoded by lsrG.
- CoA + 3-hydroxy-5-phosphonooxypentane-2,4-dione → Acetyl-CoA + Dihydroxyacetone phosphate in the cytosol. 3-hydroxy-2,4-pentadione 5-phosphate thiolase, encoded by lsrF.
- Acetyl-CoA + L-Methionine ⇌ N-Acetylmethionine + CoA + H+ in the cytosol. L-amino acid N-acyltransferase, encoded by mnaT.
- 4,5-dihydroxy-2,3-pentanedione → (2R,4S)-2-methyl-2,4-dihydroxydihydrofuran-3-one in the cytosol. 4,5-dihydroxy-2,3-pentanedione cyclization (spontaneous), spontaneous (no gene). Rhea 35157, 35158; MetaNetX MNXR97442.
- H2O + (2R,4S)-2-methyl-2,4-dihydroxydihydrofuran-3-one → (2R,4S)-2-methyl-2,3,3,4-tetrahydroxytetrahydrofuran in the cytosol. (2R,4S)-2-methyl-2,3,3,4-tetrahydroxytetrahydrofuran synthesis (spontaneous), spontaneous (no gene). Rhea 35161, 35162; MetaNetX MNXR101756.
- L-Homocysteine + S-Methyl-L-methionine → H+ + 2 L-Methionine in the cytosol. Homocysteine Methyltransferase (EC 2.1.1.10), encoded by mmuM. Rhea 26339, 26337; KEGG R11063; MetaNetX MNXR100578.
- ATP + H2O + L-Methionine → S-Adenosyl-L-methionine + Phosphate + Diphosphate in the cytosol. Methionine adenosyltransferase (EC 2.5.1.6), encoded by metK. Rhea 21082, 21081; KEGG R00177; MetaNetX MNXR101407.
- Hydrogen peroxide + L-Methionine → H2O + L-Methionine Sulfoxide in the cytosol. Methionine oxidation (spontaneous), spontaneous (no gene). MetaNetX MNXR101479.
- L-Methionine Sulfoxide + Reduced thioredoxin → H2O + L-Methionine + Oxidized thioredoxin in the cytosol. L-methionine-S-oxide reductase (EC 1.8.4.14, 1.8.4.13), encoded by (trxC and msrA) or (trxA and msrA) or (bisC and trxC) or (bisC and trxA). KEGG R02025; MetaNetX MNXR101484.
- Hydrogen peroxide + L-Methionine → H2O + L-methionine-R-sulfoxide in the cytosol. Methionine oxidation 2 (spontaneous), spontaneous (no gene). MetaNetX MNXR138590.
- L-methionine-R-sulfoxide + Reduced thioredoxin → H2O + L-Methionine + Oxidized thioredoxin in the cytosol. L-methionine-R-sulfoxide reductase (EC 1.8.4.14), encoded by (trxC and msrB) or (trxA and msrB) or (msrC and trxA) or (msrC and trxC). KEGG R07608; MetaNetX MNXR138594.
- 5-Methyltetrahydrofolate + L-Homocysteine → H+ + L-Methionine + 5,6,7,8-Tetrahydrofolate in the cytosol. Methionine synthase (EC 2.1.1.13), encoded by metH or metE. Rhea 11173, 11175; KEGG R00946; MetaNetX MNXR101481.